Organism: Homo sapiens
Source: DisGeNet, disease

Members (17):
1. APOE, BCL2L1, CACNA2D2, DNMT1, ERCC6, GSDME, MSRB3, NTF3, RPGR, SH3PXD2B, SLC26A4, SLC29A3, SLC33A1, SOD1, STAT1, TJP2, TLR4

Category: hearing impairment